OptFlux repository model iCyn731: D-Alanine metabolism
Organism: an organism that the file does not name
2 reactions and 2 genes.
The model file names no subsystems; reactions are grouped by the subsystem or pathway that their identifiers have in BiGG, VMH, KEGG or MetaCyc, so a group may be only a fragment of its pathway.

1. L-Alanine racemase (rxn00283), EC 5.1.1.1
   L-Alanine ⇌ D-Alanine  (cytosol)
   Genes: Cyan7425_0681

2. D-AlanineD-Alanine ligase (ADP-forming) (rxn00851), EC 6.3.2.4
   2 D-Alanine + ATP ⇌ H+ + ADP + Phosphate + Ala-Ala  (cytosol)
   Genes: Cyan7425_1199